Organism: Mus musculus
Source: MouseCyc (gene list; steps from MetaCyc)

Steps:
1. D-myo-inositol (1,4,5)-trisphosphate + ATP => H+ + D-myo-inositol (1,3,4,5)-tetrakisphosphate + ADP (EC 2.7.1.127)
   follows step 2
2. D-myo-inositol (1,3,4,5)-tetrakisphosphate + H2O => D-myo-inositol (1,4,5)-trisphosphate + phosphate (EC 3.1.3.62)
3. H2O + D-myo-inositol (1,4,5)-trisphosphate => D-myo-inositol (1,4)-bisphosphate + phosphate (EC 3.1.3.56)
4. D-myo-inositol (1,4)-bisphosphate + H2O => phosphate + 1D-myo-inositol 4-monophosphate (EC 3.1.3.57)
5. 1D-myo-inositol 4-monophosphate + H2O => myo-inositol + phosphate (EC 3.1.3.25)
6. D-myo-inositol (1,3,4,5)-tetrakisphosphate + H2O => D-myo-inositol (1,3,4)-trisphosphate + phosphate (EC 3.1.3.56)
   follows step 1

Genes (12): Minpp1, Itpkc, Itpka, Itpkb, Inpp5e, Inpp5f, Inpp5d, Inpp5a, Inpp5b, Inpp5j, Inpp5k, Inpp1

This is the pathway superpathway of D-myo-inositol (1,4,5)-trisphosphate metabolism

Identifier: PWY-6358
Pathway class: Cyclitol Biosynthesis
Sub-pathways: D-myo-inositol (1,4,5)-trisphosphate degradation; D-myo-inositol (1,3,4)-trisphosphate biosynthesis
Linked pathways: D-myo-inositol (1,4,5)-trisphosphate -> D-myo-inositol (1,4,5)-trisphosphate biosynthesis; myo-inositol -> D-myo-inositol (1,4,5)-trisphosphate biosynthesis
Expected taxonomic range: Eukaryota
References: PMID 2550825, 7637787, 6285891, 3010126, 1659392, 18774718, 12119359, 2548474, 9838040, 9038348, 6095097, 9660883, 10383396

Summary (from the reference record of this pathway):
D-myo-inositol (1,4,5)-trisphosphate is a secondary messenger molecule used in signal transduction and lipid signaling in eukaryotic cells. It mediates the biological response of a large number of hormones and neurotransmitters in target cells by regulating calcium release from intracellular stores. D-myo-inositol (1,4,5)-trisphosphate is synthesized by hydrolysis of phosphatidylinositol 4,5-bisphosphate (PIP2), a phospholipid that is located in the plasma membrane, by the action of phospholipase C, as described in D-myo-inositol (1,4,5)-trisphosphate biosynthesis.

Once formed, the levels of D-myo-inositol (1,4,5)-trisphosphate are tightly regulated by two mechanisms.

In the first mechanism the compound is dephosphorylated to D-myo-inositol (1,4)-bisphosphate [PMID 6285891, 6095097], initiating a pathway that recycles the inositol moiety to the plasma membrane as phosphatidylinositols.

In the second mechanism, it is phosphorylated by inositol 1,4,5-trisphosphate 3-kinase to D-myo-inositol (1,3,4,5)-tetrakisphosphate. This compound has been suggested to have roles in controlling calcium homeostasis, transferring calcium between intracellular stores, and/or regulating calcium entry across the plasma membrane [PMID 1659392]. It may also play a role in regulating cross-talk between the calcium and other signaling pathways. A D-myo-inositol (1,3,4,5)-tetrakisphosphate-binding protein has been identified that can stimulate the GTPase activity of the ras and rap small GTP binding proteins [PMID 7637787, 9038348].

D-myo-inositol (1,3,4,5)-tetrakisphosphate can be cleaved to D-myo-inositol (1,3,4)-trisphosphate [PMID 3010126], or it could be phosphorylated further to D-myo-inositol 1,3,4,5,6-pentakisphosphate and eventually I phytate [PMID 2550825, 2548474], as described in 1D-myo-inositol hexakisphosphate biosynthesis I (from Ins(1,4,5)P3).

D-myo-inositol (1,3,4)-trisphosphate links the degree and duration of receptor-dependent phospholipase C activation to the generation of D-myo-inositol (3,4,5,6)-tetrakisphosphate, a cellular signal that regulates the ionic conductance of Cl-channels [PMID 9660883, 10383396, 9838040].
